Organism: Homo sapiens
Source: UniProt location, location

Members (43):
1. ABCD1, ABCD2, ABCD3, ACBD5, ACSL1, ACSL3, ACSL4, ACSL6, AGPS, ATAD1, FAR1, FAR2, FIS1, FNDC5, GNPAT, HMGCR, MARCHF5, MPV17L, PEX1, PEX10, PEX11A, PEX11B, PEX11G, PEX12, PEX13, PEX14, PEX16, PEX19, PEX2, PEX26, PEX3, PEX6, PJVK, PLAAT3, PNPLA8, PXMP2, PXMP4, SLC25A17, SLC27A2, SYT7, TMEM135, TMEM35A, TRIM37

Category: Peroxisome membrane